Pathway: L-threonine biosynthesis
Organism: Staphylococcus aureus (strain N315)

Class: Amino-acid biosynthesis

Sub-pathway: L-threonine from L-aspartate
Step 4 of 5: Homoserine kinase, gene thrB (SA1166), UniProt P65229, EC 2.7.1.39
  L-homoserine + ATP = O-phospho-L-homoserine + ADP + H(+) [RHEA:13985]
  Location: Cytoplasm
  Function: Catalyzes the ATP-dependent phosphorylation of L-homoserine to L-homoserine phosphate.
  Evidence for the pathway: by sequence model
